TMBIM6 (transmembrane BAX inhibitor motif containing 6)
Signalling relations curated in SPIKE. Organism: Homo sapiens.

- Interacts with: TRAF6 (Y2H) [PMID 17145710, 17353931]